Pathway figure: Curcumenol Mitigates the Inflammation and Ameliorates the Catabolism Status of the Intervertebral Discs In Vivo and In Vitro via Inhibiting the TNFA/NFKB Pathway
Paper: Curcumenol Mitigates the Inflammation and Ameliorates the Catabolism Status of the Intervertebral Discs In Vivo and In Vitro via Inhibiting the TNFα/NFκB Pathway. Xiao Yang, et al. Front Pharmacol. 2022;13:905966. PMC9252100, F6
Candidate Homo sapiens genes, from OCR of the figure and alias matching: IL33R, TRAF3, TNF
Candidate Mus musculus genes, from OCR of the figure and alias matching: Il1rl1, Traf3, Tnf

Caption: Curcumenol inhibits the inflammatory pathways, especially the TNF signaling pathway in NP cells in vitro and lumbar spine instability mouse model in vivo. In general, it inhibits the up-regulation of TRAF3 induced by TNFα, and the subsequent phosphorylation and activation of IκBα with P65. Finally, it prevents the following activation of inflammatory factors like MMP families. Created with BioRender.com
